# NIM1K-PDE6D complex

Organism: Homo sapiens
Source: CORUM
Cell line: HEK293 cells
Purification: fluorescence microscopy; tandem affinity purification
Reference: PMID 36672247

PDE6D-interacting proteins are involved in photoreceptor integrity, GTPase activity, nuclear import, or ubiquitination. NIM1K localizes inside the cilium in a prenylation-dependent manner (PMID: 36672247).

Subunits (2):
- NIM1K (NIM1 serine/threonine protein kinase): Serine/threonine-protein kinase NIM1
- PDE6D (phosphodiesterase 6D): Retinal rod rhodopsin-sensitive cGMP 3',5'-cyclic phosphodiesterase subunit delta

Functions: phototransduction; photoreceptor activity; 3',5'-cyclic-GMP phosphodiesterase activity; regulation of cellular localization; protein localization to cilium
Disease: Mutations in PDE6D impair the function of its cognate protein, phosphodiesterase 6D (PDE6D), in prenylated protein trafficking towards the ciliary membrane, causing the human ciliopathy Joubert Syndrome (JBTS22) and retinal degeneration in mice (PMID: 36672247).
Drugs: Dipyridamole is a PDE6 photoreceptor inhibitor (PMID: 2555675).
